JNK signaling pathway
Targeting skeletal interoception: a novel mechanistic insight into intervertebral disc degeneration and pain management. Houcheng Zhu, et al. J Orthop Surg Res. 2025;20(NA). PMC11823264, F4

JNK signaling pathway. JNK belongs to the mitogen-activated protein kinase (MAPK) family and can be activated by a variety of extracellular stimuli, including inflammatory factors (e.g., TNF-α and IL-1β), mechanical stress, and oxidative stress. These stimuli signal through small GTPases (e.g., Rac, Ras, and Cdc42), which activate upstream MAPKKKs (e.g., MEKK1-4) or mixed-spectrum kinases (MLKs), which in turn phosphorylate and activate MAPKKs (e.g., MKK4 and MKK7). TGF-β mediates the activation of JNK through TAK1 and MEKK, thereby regulating the activation of JNK through TAK1 and MEKK, thereby regulating the inflammatory response and apoptosis. At the same time, it can alleviate the effects of oxidative damage on cells by regulating the generation of reactive oxygen species (ROS) and regulating apoptosis in synergy with the signaling of JNK. JNK can activate NF-κB and promote the generation of inflammatory factors, leading to a cellular inflammatory response and even apoptosis. Moreover, JNK can affect the expression of matrix metalloproteinase (MMP9) by regulating the TGF-β and NF-κB pathways, which can maintain the dynamic balance of ECM degradation and repair

Text mining of the figure suggests these Homo sapiens genes: TRADD, DAXX, CDC42, MMP9
